Pathway figure: The multifaceted roles and targeting potential of CAFs in PCa
Paper: Targeting Cancer-Associated Fibroblasts in Prostate Cancer: Recent Advances and Therapeutic Opportunities. Peng Chen, et al. Cancers (Basel). 2026 Jan;18(1). PMC12784818, F3
Possible Homo sapiens genes, matched automatically to the figure's text: AR, ARSI, STAT3, CXCL13, RASAL3, HMGCS2, AKR1C3, CCL2, IL11RA, CCR2, CXCR1, CXCR2, FZD1

Caption: Schematic illustration of the multifaceted roles and targeting potential of CAFs in PCa. CAFs are key stromal components within the TME that actively contribute to prostate cancer progression through multiple mechanisms, including secretion of pro-tumorigenic cytokines (e.g., IL-6, CXCL8, CXCL13), remodeling of the ECM, modulation of angiogenesis-related genes, and metabolic support via cholesterol and steroid biosynthesis. CAF-derived TGF-β and chemokines activate downstream RAS and WNT signaling pathways in prostate cancer cells, enhancing oncogenic signaling (PI3K/AKT, STAT3, MAPK) and promoting cell proliferation, migration, and survival. Under androgen receptor signaling inhibition (ARSi), compensatory mechanisms such as neuroendocrine differentiation, hypoxia-induced factor activation, and immune evasion (reduced lymphocyte recruitment) are stimulated, thereby sustaining tumor growth despite androgen deprivation. CAFs further contribute to angiogenesis through upregulation of VEGF and stromal genes (HMGCS2, AKR1C3, SRFP1). Adapted from Owen, Jasmine S et al. Cancer-Associated Fibroblast Heterogeneity, Activation and Function: Implications for Prostate Cancer. Biomolecules. Copyright © 2024 by the authors [133]. This article is an open access article distributed under the terms and conditions of the Creative Commons Attribution (CC BY) license
